Possible Homo sapiens genes, matched automatically to the figure's text: PDK1, PDK2, SRC, RAC1, VEGFA

Caption: Kallistatin inhibits angiogenesis and inflammation through blocking VEGF signaling and NADPH oxidase activity. Kallistatin inhibits VEGF signaling through VEGFR-2 by its heparin-binding domain. VEGF-VEGFR signaling through PI3K-Akt pathway; the p38 MAPK pathway; and the PLC pathway leads to ROS/NO production, apoptosis, gene expression, cell migration, cell proliferation and inflammation. All of which are involved in angiogenesis. Kallistatin also directly inhibits NADPH oxidase activity and attenuates ROS production. NADPH oxidase is a complex consisting of several components. NADPH activity and VEGF-A/VEGFR-2 signaling have close interaction that is able to induce or activate many proangiogenic factors, such as MCP-1, VEGF, NF-κB, IL-8, VCAM-1, VE-cadherin and HIF1α in endothelial cells. Abbreviations: Akt—also known as protein kinase B—PKB; DAG—diacylglycerol; ERK—extracellular signal-regulated kinase; eNOS—endothelial nitric oxide synthase; HIF1α—hypoxia induced factor 1 alpha; IκB—inhibitor of nuclear factor κB; IL-8—interleukin-8; MAPK/MEK—mitogen activated protein kinase; MCP-1—monocyte chemoattractant protein-1; NADPH—nicotinamide adenine dinucleotide phosphate; NF-κB—nuclear factor κ B; NO—nitric oxide; PDK1/2—3-phosphoinositide dependent protein kinase 1 and 2; PI3K—phosphatidylinositol-3 kinase; PIP2—phosphatidylinositol 4,5-bisphosphate; PKC—protein kinase C; PLC—phospholipase C; PTP—protein tyrosine phosphatase; Rac1—small GTPase; ROS—reactive oxygen species; SOD—manganese superoxide dismutase; Src—non-receptor tyrosine kinase; VCAM-1—vascular cell adhesion molecule-1; VE—vascular endothelial; VEGF-A—vascular endothelial growth factor-A; VEGFR-2—VEGF receptor-2. The blue arrow lines indicate promotional activity; the red stop lines indicate inhibiting activity.
Paper: The Potential Role of Kallistatin in the Development of Abdominal Aortic Aneurysm. Jiaze Li, et al. Int J Mol Sci. 2016 Aug;17(8):1312. PMC5000709, F2
Pathway figure: Kallistatin inhibits angiogenesis and inflammation through blocking VEGF signaling and NADPH oxidase activity
